EC 3.4.17.12: carboxypeptidase M (BRENDA) (part 2 of 2)
Reaction: cleavage of C-terminal arginine or lysine residues from polypeptides
Cloning in Homo sapiens: expression of wild-type and mutant enzymes in COS-7 cells or HEK-293 cells. The wild-type and S406A and S406T mutants are expressed on the plasma membrane in glycosylphosphatidylinositol-anchored form, the S406P mutant is notz and is retained in a perinuclear location. Expression in baculovirus infected cells in a glycophosphatidyl-anchored form, whereas a truncated form, lacking the putative signal sequence for glycosylphosphatidyl anchoring is secreted at high levels into the medium. Both forms have lower molecular masses than native placental enzyme indicating a minimal glycosylation [Tan 2003]; expression in Pichia pastoris [Craveiro 2006]; PCR-amplified fragment encoding hCPM is cloned into the pGEM-T-Easy cloning vector, and subsequent into the pPIC9 vector for transfomation of Pichia pastoris cells [Craveiro 2006]; DNA and amino acid sequence determination and analysis, genetic structure, localization on chromosome 12q13-q15, expression in insect cells via baculovirus transfection [Skidgel 2004]; expression of 3'-truncated, glycosylphosphatidylinositol-free, soluble enzyme in insect cells using the baculovirus transfection system [Reverter 2004]; placental cDNA is incorporated in the pICZalphaA shuttle vector, signal peptide and C-terminal hydrophobic membrane anchor signal are removed [Deiteren 2007]; CPM cDNAs are cloned into pcDNA3 or pcDNA6 for expression in mammalian cells, to express N-terminal CFP- or YFP-tagged CPM pECFP-C1 and pEYFP-C1 vectors are used, to generate a fusion protein of CPM attached to the extracellular N-terminus of B1R pcDNA3 and 6 vectors are used [Zhang 2008]; expressed in HEK-293 cells, in Pichia pastoris, and in baculovirus-infected insect cells [Deiteren 2009]
Purification in Homo sapiens: recombinant enzyme 1753fold from Pichia pastoris strain GS115 by gel filtration and anion exchange chromatography to homogeneity [Craveiro 2006]; the CPM secreted in the supernatant is purified by a two-step procedure consisting of gel filtration and ion-exchange chromatography [Craveiro 2006]; native enzyme from placental microvillus membranes by solubilization through either phosphatidylinositol-specific phospholipase C or CHAPS, ion exchange and arginine affinity chromatography, and gel filtration [Skidgel 2004]; recombinant 3'-truncated, glycosylphosphatidylinositol-free, soluble enzyme from insect cells by anion exchange chromatography and gel filtration to homogeneity [Reverter 2004]; wild type carboxypeptidase M, CPMwt, is purified from Pichia pastoris supernatant using hydrophobic interaction chromatography and affinity chromatography, hCPM is purified from human prostasomes [Deiteren 2007]
Application in Homo sapiens: medicine (CPM might be an important target for the development of new drugs to treat inflammatory diseases and cancer) [Craveiro 2006]; medicine (the present data could lead to improved IHC tests in lung adenocarcinomas when the prognostic value of EGFR expression needs to be evaluated for a target therapy especially when EGFR gene exhibited to mutations) [Tsakiris 2008]; medicine (patients with chronic persistent atrial fibrillation have reduced amounts of CPM mRNA and protein in the atrial tissue) [Deiteren 2009]; diagnostics (CPM, a gene that encodes carboxypeptidase M, is consistently amplified in liposarcomas but not in different subtypes of lipoma or normal fat, CPM could be used as an alternative and novel diagnostic tool for these tumors) [Erickson-Johnson 2009]; medicine (tumor cells of renal cell carcinoma subtypes lose carboxypeptidase M expression upon dedifferentiation. There is a correlation between low carboxypeptidase M expression and tumor cell type. Carboxypeptidase M staining is intense on phagocytotic tumor-associated macrophages, and enzyme is also detected in the tumor-associated vasculature. Coexistence of carboxypeptidase M and the epidermal growth factor receptor is detected in papillary renal cell carcinoma) [Denis 2013]; medicine (the rs12812500 variant of the carboxypeptidase M gene may increase silicosis susceptibility by affecting the expression of carboxypeptidase M, which may contribute to silicosis susceptibility with biological plausibility) [Chu 2019]; diagnostics (expression is positively correlated with overall survival and negatively correlated with recurrence, lymph node invasion, and N stage in colorectal cancer) [Lu 2017]; medicine (expression is positively correlated with overall survival and negatively correlated with recurrence, lymph node invasion, and N stage in colorectal cancer) [Lu 2017]
Names used in Homo sapiens: carboxypeptidase M [Craveiro 2006, Deiteren 2007, Skidgel 2006, Schremmer-Danninger 2007, Zhang 2008, Tsakiris 2008, Fujiwara 2007a, Marquez-Curtis 2008, De Beuf 2010, Erickson-Johnson 2009]; CPM [Craveiro 2006, Skidgel 2004, Reverter 2004, Matthews 2004, Deiteren 2007, Tsakiris 2008, Fujiwara 2007a, Marquez-Curtis 2008, Deiteren 2009, Abdelmagid 2008, De Beuf 2010, Chu 2019]; the enzyme belongs to the CPN subgroup of mammalian carboxypeptidases [Matthews 2004]; carboxypeptidase-M [Abdelmagid 2008]

Protein in Canis lupus familiaris: studied in [Deddish 1990, Skidgel 2004, Sun 2008]
Natural substrates and products in Canis lupus familiaris: the enzyme may be responsible for control of kinins and epidermal growth factor as well as of EGF-like peptides [Skidgel 2004]
Substrates and products in Canis lupus familiaris: bradykinin + H2O -> ? (release of Arg9) [Deddish 1990]; dansyl-L-Ala-L-Arg + H2O -> dansyl-L-Ala + L-Arg [Sun 2008]
Activators (+) in Canis lupus familiaris: there is a spatial proximity and interaction between angiotensin-converting enzyme and endogenous carboxypeptidase M in MDCK cells, as well as a weak but detectable release of glycosylphosphatidylinositol-anchored carboxypeptidase M evoked by co-localized between angiotensin-converting enzyme [Sun 2008]
Inhibitors (-) in Canis lupus familiaris: 1,10-phenanthroline (weak) [Deddish 1990]; bathophenanthroline disulfonic acid [Deddish 1990]; (2-guanidinoethylmercapto)succinic acid [Sun 2008]; DL-2-mercaptomethyl-3-guanidinoethylthiopropanoic acid (specific carboxypeptidase M inhibitor) [Sun 2008]
Localisation in Canis lupus familiaris: plasma membrane [Deddish 1990]; cell surface [Skidgel 2004]; extracellular [Skidgel 2004]; membrane (bound) [Skidgel 2004]; membrane [Sun 2008]
Source tissue in Canis lupus familiaris: kidney [Deddish 1990]; amniotic fluid [Skidgel 2004]; kidney (synthesized and released in distal tubules) [Skidgel 2004]; MDCK cell (Madnine-Darby canine kidney cells, high expression level) [Skidgel 2004]; urine [Skidgel 2004]; Madin-Darby canine kidney cell [Sun 2008]; MDCK cell [Sun 2008]
Post-translational modification in Canis lupus familiaris: glycoprotein [Deddish 1990, Sun 2008]
Subunits in Canis lupus familiaris: x * 54000, SDS-PAGE [Deddish 1990]
Molecular weight in Canis lupus familiaris: 54000 Da (x * 54000, SDS-PAGE) [Deddish 1990]
pH optimum in Canis lupus familiaris: 6.5 (hydrolysisdansyl-Ala-Arg) [Deddish 1990]
pH range in Canis lupus familiaris: 5-8 (pH 5.0: 20% of maximal activity, pH 8.0: 72% of maximal activity) [Deddish 1990]
Names used in Canis lupus familiaris: CPM [Skidgel 2004, Sun 2008]

Protein in Rattus norvegicus: male Sprague Dawley rat [Ahmad 2006]; studied in [Fujiwara 2007b]
Natural substrates and products in Rattus norvegicus: Arg-Pro-Pro-Gly-Phe-Ser-Pro-Phe-Arg + H2O -> Arg-Pro-Pro-Gly-Phe-Ser-Pro-Phe + arginine (bradykinin) [Ahmad 2006]
Localisation in Rattus norvegicus: membrane [Fujiwara 2007b]
Source tissue in Rattus norvegicus: endothelium (arterial endothelium) [Ahmad 2006]; heart (coronary vascular bed) [Ahmad 2006]; alveolar cell [Fujiwara 2007b]; epithelial cell (columnar epithelial cell) [Fujiwara 2007b]; lung [Fujiwara 2007b]; RLE-6TN cell [Fujiwara 2007b]
Molecular weight in Rattus norvegicus: 65000 Da (determined by SDS-PAGE and immunoblotting) [Fujiwara 2007b]
pH optimum in Rattus norvegicus: 7.4 (hearts are perfused with Krebs Henseleit solution at a rate of 10 ml per min, perfusate samples are analysed and bradykinin metabolites are characterized) [Ahmad 2006]
Temperature optimum in Rattus norvegicus: 37 °C (hearts are perfused with Krebs Henseleit solution at a rate of 10 ml per min, perfusate samples are analysed and bradykinin metabolites are characterized) [Ahmad 2006]
Cloning in Rattus norvegicus: into the pCMV5, pGex4T-1 and pMalC2 vector for expression in COS-7 and Escherichia coli cells [Fujiwara 2007b]
Purification in Rattus norvegicus: recombinant proteins are purified by affinity chromatography, membrane extracts are prepared from rat lungs and loaded onto a heparin affinity column, followed by hydroxyapatite and cation exchange chromatographies [Fujiwara 2007b]
Names used in Rattus norvegicus: carboxypeptidase M [Ahmad 2006, Fujiwara 2007b]; CPM [Fujiwara 2007b]

Protein in Mus musculus: Cpm (Q80V42) [Guimaraes 2009]
Source tissue in Mus musculus: brain [Guimaraes 2009]; embryo [Guimaraes 2009]; heart [Guimaraes 2009]; kidney [Guimaraes 2009]; liver [Guimaraes 2009]; lung [Guimaraes 2009]; placenta [Guimaraes 2009]; spleen [Guimaraes 2009]
Cloning in Mus musculus: expressed in Escherichia coli strain DH5alpha [Guimaraes 2009]
Names used in Mus musculus: CPM [Guimaraes 2009]

Protein in Bos taurus: studied in [Skidgel 2006]
Substrates and products in Bos taurus: Arg-Pro-Pro-Gly-Phe-Ser-Pro-Phe-Arg + H2O -> Arg-Pro-Pro-Gly-Phe-Ser-Pro-Phe + arginine (bradykinin) [Skidgel 2006]; Lys-Arg-Pro-Pro-Gly-Phe-Ser-Pro-Phe-Arg + H2O -> Lys-Arg-Pro-Pro-Gly-Phe-Ser-Pro-Phe + arginine (kallidin) [Skidgel 2006]
Inhibitors (-) in Bos taurus: DL-2-mercaptomethyl-3-guanidino-ethylthiopropanoic acid [Skidgel 2006]
Localisation in Bos taurus: plasma membrane [Skidgel 2006]
Source tissue in Bos taurus: endothelial cell [Skidgel 2006]; lung [Skidgel 2006]
Post-translational modification in Bos taurus: glycoprotein (glycosylphosphatidylinositol-anchored protein) [Skidgel 2006]
Names used in Bos taurus: carboxypeptidase M [Skidgel 2006]

Protein in Cricetulus griseus: studied in [Sun 2008]
Substrates and products in Cricetulus griseus: dansyl-L-Ala-L-Arg + H2O -> dansyl-L-Ala + L-Arg [Sun 2008]
Activators (+) in Cricetulus griseus: there is a spatial proximity and interaction between angiotensin-converting enzyme and endogenous carboxypeptidase M in CHO cells, as well as a weak but detectable release of glycosylphosphatidylinositol-anchored carboxypeptidase M evoked by co-localized between angiotensin-converting enzyme [Sun 2008]
Inhibitors (-) in Cricetulus griseus: (2-guanidinoethylmercapto)succinic acid [Sun 2008]; DL-2-mercaptomethyl-3-guanidinoethylthiopropanoic acid (specific carboxypeptidase M inhibitor) [Sun 2008]
Localisation in Cricetulus griseus: membrane [Sun 2008]
Source tissue in Cricetulus griseus: CHO cell [Sun 2008]
Post-translational modification in Cricetulus griseus: glycoprotein [Sun 2008]
Names used in Cricetulus griseus: CPM [Sun 2008]

Protein in Gallus gallus: studied in [van Hemert 2006]
Inhibitors (-) in Gallus gallus: expression level of the gene carboxypeptidase M decreased after a Salmonella infection [van Hemert 2006]
Source tissue in Gallus gallus: intestine [van Hemert 2006]; jejunum [van Hemert 2006]
Names used in Gallus gallus: carboxypeptidase M [van Hemert 2006]

References:
[Deddish 1990] Deddish, P.A.; Skidgel, R.A.; Kriho, V.B.; Li, X.Y.; Becker, R.P.; Erd÷s, E.G. Carboxypeptidase M in Madin-Darby canine kidney cells. Evidence that carboxypeptidase M has a phosphatidylinositol glycan anchor (1990), J. Biol. Chem., 265, 15083-15089.
[Tan 2003] Tan, F.; Balsitis, S.; Black, J.K.; Blochl, A.; Mao, J.F.; Becker, R.P.; Schacht, D.; Skidgel, R.A. Effect of mutation of two critical glutamic acid residues on the activity and stability of human carboxypeptidase M and characterization of its signal for glycosylphosphatidylinositol anchoring (2003), Biochem. J., 370, 567-578.
[Craveiro 2006] Craveiro, R.B.; Ramalho, J.D.; Chagas, J.R.; Wang, P.H.; Casarini, D.; Pesquero, J.L.; Araujo, R.C.; Pesquero, J.B. High expression of human carboxypeptidase M in Pichia pastoris: purification and partial characterization (2006), Braz. J. Med. Biol. Res., 39, 211-217.
[Skidgel 2004] Skidgel, R.A. Carboxypeptidase M (2004), Handbook of Proteolytic Enzymes (Barrett, J. ; Rawlings, N. D. ; Woessner, J. F. , eds. ) Academic Press, 2, 851-854.
[Reverter 2004] Reverter, D.; Maskos, K.; Tan, F.; Skidgel, R.A.; Bode, W. Crystal structure of human carboxypeptidase M, a membrane-bound enzyme that regulates peptide hormone activity (2004), J. Mol. Biol., 338, 257-269.
[Matthews 2004] Matthews, K.W.; Mueller-Ortiz, S.L.; Wetsel, R.A. Carboxypeptidase N: a pleiotropic regulator of inflammation (2004), Mol. Immunol., 40, 785-793.
[Ahmad 2006] Ahmad, M.; Zeitlin, I.J.; Parratt, J.R.; Pitt, A.R. Degradation of bradykinin, a cardioprotective substance, during a single passage through isolated rat-heart (2006), Arch. Pharm. Res., 29, 241-248.
[Deiteren 2007] Deiteren, K.; Surpateanu, G.; Gilany, K.; Willemse, J.L.; Hendriks, D.F.; Augustyns, K.; Laroche, Y.; Scharpe, S.; Lambeir, A.M. The role of the S1 binding site of carboxypeptidase M in substrate specificity and turn-over (2007), Biochim. Biophys. Acta, 1774, 267-277.
[Skidgel 2006] Skidgel, R.A.; Stanisavljevic, S.; Erdoes, E.G. Kinin- and angiotensin-converting enzyme (ACE) inhibitor-mediated nitric oxide production in endothelial cells (2006), Biol. Chem., 387, 159-165.
[Schremmer-Danninger 2007] Schremmer-Danninger, E.; Naegler, D.K.; Miska, K.; Flaig, M.J.; Faussner, A.; Fink, E.; Raggi, M.C.; Jochum, M.; Rehbock, J. Kinin receptors in stimulated and characterized decidua tissue-derived cells (2007), Int. Immunopharmacol., 7, 103-112.
[Zhang 2008] Zhang, X.; Tan, F.; Zhang, Y.; Skidgel, R.A. Carboxypeptidase M and kinin B1 receptors interact to facilitate efficient B1 signaling from B2 agonists (2008), J. Biol. Chem., 283, 7994-8004.
[Tsakiris 2008] Tsakiris, I.; Soos, G.; Nemes, Z.; Kiss, S.S.; Andras, C.; Szanto, J.; Dezso, B. The presence of carboxypeptidase-M in tumour cells signifies epidermal growth factor receptor expression in lung adenocarcinomas: The coexistence predicts a poor prognosis regardless of EGFR levels (2008), J. Cancer Res. Clin. Oncol., 134, 439-451.
[Fujiwara 2007a] Fujiwara, H. Membrane-bound peptidases regulate human extravillous trophoblast invasion (2007), Placenta, 28 Suppl A, S70-S75.
[Fujiwara 2007b] Fujiwara, N.; Ikeda, M.; Hirabayashi, S.; Mori, H.; Shirasawa, M.; Kansaku, A.; Sunamori, M.; Hata, Y. Monoclonal antibody 7F9 recognizes rat protein homologous to human carboxypeptidase-M in developing and adult rat lung (2007), Respirology, 12, 54-62.
[Marquez-Curtis 2008] Marquez-Curtis, L.; Jalili, A.; Deiteren, K.; Shirvaikar, N.; Lambeir, A.M.; Janowska-Wieczorek, A. Carboxypeptidase M expressed by human bone marrow cells cleaves the C-terminal lysine of SDF-1{alpha}: Another player in hematopoietic stem/progenitor cell mobilization? (2008), Stem Cells, 26, 1211-1220.
[van Hemert 2006] van Hemert, S.; Hoekman, A.J.; Smits, M.A.; Rebel, J.M. Immunological and gene expression responses to a Salmonella infection in the chicken intestine (2006), Vet. Res., 38, 51-63.
[Sun 2008] Sun, X.; Wiesner, B.; Lorenz, D.; Papsdorf, G.; Pankow, K.; Wang, P.; Dietrich, N.; Siems, W.E.; Maul, B. Interaction of angiotensin-converting enzyme (ACE) with membrane-bound carboxypeptidase M (CPM) - a new function of ACE (2008), Biol. Chem., 389, 1477-1485.
[Guimaraes 2009] Guimaraes, A.O.; Motta, F.L.; Alves, V.S.; Castilho, B.A.; Pesquero, J.B. Multiple RNAs from the mouse carboxypeptidase M locus: functional RNAs or transcription noise? (2009), BMC Mol. Biol., 10, 7-7.
[Deiteren 2009] Deiteren, K.; Hendriks, D.; Scharpe, S.; Lambeir, A.M. Carboxypeptidase M: Multiple alliances and unknown partners (2009), Clin. Chim. Acta, 399, 24-39.
[Abdelmagid 2008] Abdelmagid, S.A.; Too, C.K. Prolactin and estrogen up-regulate carboxypeptidase-D to promote nitric oxide production and survival of MCF-7 breast cancer cells (2008), Endocrinology, 149, 4821-4828.
[De Beuf 2010] De Beuf, A.; Hou, X.H.; DHaese, P.C.; Verhulst, A. Epoetin delta reduces oxidative stress in primary human renal tubular cells (2010), J. Biomed. Biotechnol., 2010, 395785.
[Erickson-Johnson 2009] Erickson-Johnson, M.R.; Seys, A.R.; Roth, C.W.; King, A.A.; Hulshizer, R.L.; Wang, X.; Asmann, Y.W.; Lloyd, R.V.; Jacob, E.K.; Oliveira, A.M. Carboxypeptidase M: a biomarker for the discrimination of well-differentiated liposarcoma from lipoma (2009), Mod. Pathol., 22, 1541-1547.
[Denis 2013] Denis, C.J.; Van Acker, N.; De Schepper, S.; De Bie, M.; Andries, L.; Fransen, E.; Hendriks, D.; Kockx, M.M.; Lambeir, A.M. Mapping of carboxypeptidase m in normal human kidney and renal cell carcinoma: expression in tumor-associated neovasculature and macrophages (2013), J. Histochem. Cytochem., 61, 218-235.
[Chu 2019] Chu, M.; Wu, S.; Wang, W.; Yu, Y.; Zhang, M.; Sang, L.; Tian, T.; Lu, Y.; Yuan, W.; Huang, Q.; Yi, M.; Gao, Y.; Xiao, J.; Lian, Y.; Zhuang, X.; Zhang, Z.F.; Wu, J. Functional variant of the carboxypeptidase M (CPM) gene may affect silica-related pneumoconiosis susceptibility by its expression a multistage case-control study (2019), Occup. Environ. Med., 76, 169-174 .
[Lu 2017] Lu, D.; Yao, Q.; Zhan, C.; Le-Meng, Z.; Liu, H.; Cai, Y.; Tu, C.; Li, X.; Zou, Y.; Zhang, S. MicroRNA-146a promote cell migration and invasion in human colorectal cancer via carboxypeptidase M/src-FAK pathway (2017), Oncotarget, 8, 22674-22684 .